# general secretion pathway protein N
KEGG ortholog K02463
Symbol: gspN

Pathways:
Biofilm formation - Vibrio cholerae (map05111)

Functional classification:
KEGG Orthology (KO) > Brite Hierarchies > Protein families: signaling and cellular processes > Secretion system
Secretion system > Type II secretion system > General secretion pathway protein

Cross-references:
TC: 3.A.15

References:
Reeves PJ et al. Molecular cloning and characterization of 13 out genes from Erwinia carotovora subspecies carotovora: genes encoding members of a general secretion pathway (GSP) widespread in gram-negative bacteria. Mol Microbiol 8:443-56 (1993) PMID:8326859
